A drug group

Class:
* Gastrointestinal agent

Name of this drug group: Magnesium containing preparation
KEGG drug group DG01979

Members:
* D01446  Magnesium carbonate (JP18/USP)
* D01167  Magnesium oxide (JP18/USP)  <JP>
* D00731  Magnesium hydroxide (JAN/USP); Magnesia, (Milk of) (USP)  <JP>
* Magnesium silicate
* D03271  Magnesium trisilicate (USP)
* D04839  Magnesium silicate (JP18/NF)
* Magnesium chloride
* C07755  Magnesium chloride
* D04834  Magnesium chloride (JAN/USP)
* D01108  Magnesium sulfate (USP); Magnesium sulfate hydrate (JP18)  <JP/US>
* D04835  Magnesium gluconate (USP)
* D03265  Magnesium citrate (JAN/USP)  <JP>
* D02026  Magnesium L-aspartate (JAN)
* D08263  Magnesium pidolate
